1-O-hexadecyl-sn-glycero-3-phosphocholine + 1-hexadecanoyl-sn-glycero-3-phosphoethanolamine = 1-O-hexadecyl-2-hexadecanoyl-sn-glycero-3-phosphocholine + sn-glycero-3-phosphoethanolamine
Rhea reaction RHEA:63760

Participants:
- 1-O-hexadecyl-sn-glycero-3-phosphocholine [lysophosphatidylcholine O-16:0/0:0]: CHEBI:64496; formula C24H52NO6P, charge 0; SMILES CCCCCCCCCCCCCCCCOC[C@@H](O)COP(=O)([O-])OCC[N+](C)(C)C
- 1-hexadecanoyl-sn-glycero-3-phosphoethanolamine [1-hexadecanoyl-sn-glycero-3-phosphoethanolamine zwitterion]: CHEBI:73004; formula C21H44NO7P, charge 0; SMILES CCCCCCCCCCCCCCCC(=O)OC[C@@H](O)COP(=O)([O-])OCC[NH3+]
- 1-O-hexadecyl-2-hexadecanoyl-sn-glycero-3-phosphocholine [1-hexadecyl-2-hexadecanoyl-sn-glycero-3-phosphocholine]: CHEBI:72744; formula C40H82NO7P, charge 0; SMILES CCCCCCCCCCCCCCCCOC[C@H](COP(=O)([O-])OCC[N+](C)(C)C)OC(=O)CCCCCCCCCCCCCCC
- sn-glycero-3-phosphoethanolamine [2-ammonioethyl (2R)-2,3-dihydroxypropyl phosphate zwitterion]: CHEBI:143890; formula C5H14NO6P, charge 0; SMILES [NH3+]CCOP(=O)([O-])OC[C@H](O)CO
Reaction SMILES (left to right): CCCCCCCCCCCCCCCCOC[C@@H](O)COP(=O)([O-])OCC[N+](C)(C)C.CCCCCCCCCCCCCCCC(=O)OC[C@@H](O)COP(=O)([O-])OCC[NH3+]>>[H][C@@](COCCCCCCCCCCCCCCCC)(COP(=O)([O-])OCC[N+](C)(C)C)OC(=O)CCCCCCCCCCCCCCC.[NH3+]CCOP(=O)([O-])OC[C@H](O)CO
Status: approved, chemically balanced.

Enzymes curated in Swiss-Prot (2 proteins, 2 organisms):
- Homo sapiens (Human): PLA2G4C, Cytosolic phospholipase A2 gamma (Q9UP65; physiological direction left-to-right; experimental; PMID:19501189)
- Mus musculus (Mouse): Pla2g4c, Cytosolic phospholipase A2 gamma (Q64GA5; physiological direction left-to-right; by similarity)

Literature: PMID:19501189
